A KEGG ortholog group

## Pathways
Pathways in cancer (map05200)

## Diseases
Charcot-Marie-Tooth disease (H00264)
Distal hereditary motor neuropathies (H00856)

The ortholog described above: pleckstrin homology domain-containing family G member 5
KEGG ortholog K19464
Symbol: PLEKHG5

## Genes in model organisms
Homo sapiens (human): PLEKHG5
Mus musculus (house mouse): Plekhg5
Drosophila melanogaster (fruit fly): CG42674
Caenorhabditis elegans (nematode): rhgf-2
Rattus norvegicus (rat): Plekhg5
Danio rerio (zebrafish): plekhg5a, plekhg5b

## Cross-references
GO: 0005085

## References
Dachsel JC et al. The Rho guanine nucleotide exchange factor Syx regulates the balance of dia and ROCK activities to promote polarized-cancer-cell migration. Mol Cell Biol 33:4909-18 (2013) doi:10.1128/MCB.00565-13
Maystadt I et al. The nuclear factor kappaB-activator gene PLEKHG5 is mutated in a form of autosomal recessive lower motor neuron disease with childhood onset. Am J Hum Genet 81:67-76 (2007) doi:10.1086/518900
